Probable Xaa-Pro aminopeptidase PEPP (gene PEPP, UniProt C0SHQ0, HMDBP14082); also called Aminoacylproline aminopeptidase, Prolidase

Organism: Paracoccidioides brasiliensis
EC: 3.4.11.9
Specific function: Catalyzes the removal of a penultimate prolyl residue from the N-termini of peptides.
Domains: AMP_N (PF05195), Peptidase_M24 (PF00557)

Associated metabolites
Prolyl; Tripeptide

Gene Ontology
Molecular function: manganese ion binding; metalloaminopeptidase activity

References
PMID 22046142